Organism: Pelobacter carbinolicus str. DSM 2380
Source: RegPrecise 3
Regulator type: Transcription factor
Regulation mode: repressor
Size: 1 genes in 1 operons
Method: comparative genomics reconstruction; positions are relative to the first gene's start codon

Regulated operons:
Operon nrdJ
  Site: ACCCAAGATATTGTGG at -95 (score 4.8)
  nrdJ (Pcar_1852): Ribonucleotide reductase of class II (coenzyme B12-dependent) (EC 1.17.4.1)

Regulon: NrdR regulon
Biological process: Deoxyribonucleotide biosynthesis
Effector: Deoxyribonucleotides
Regulator family: NrdR
Regulator locus tag: Pcar_1444
Regulog: NrdR - Desulfuromonadales
